Pathway figure: Bacteria antagonize p53 protein by mechanisms of its destabilization or by reducing expression of its mRNA
Paper: Antibacterial Activity of the p53 Tumor Suppressor Protein—How Strong Is the Evidence?. Agnieszka Gdowicz-Kłosok, et al. Int J Mol Sci. 2025 May;26(9). PMC12072856, F1
Possible Homo sapiens genes, matched automatically to the figure's text: EGFR, TLR4, MDM2

Caption: Bacteria antagonize p53 protein by mechanisms of its destabilization or by reducing expression of its mRNA. Bacteria produce proteins (bps), which interact with cellular molecules interfering with the p53 pathway. For instance, one of the proteins (IpgD) produced by S. flexneri promotes activation of AKT kinase, which phosphorylates and activates MDM2, which is a major negative regulator of p53 inducing its degradation. Another S. flexneri protein (VirA) induces proteolysis of calpastatin, which is a negative regulator of calpain. Liberated calpain snips off the N-terminus of p53. Other bacteria also act through the activation of AKT. For instance, in H. pylori, this function is played by the CagA protein. On the other hand, C. trachomatis activates EGFR (epidermal growth factor receptor), which by its natural signaling pathway stimulates AKT. N. gonorrhoeae arrests the cell cycle and induces DNA breaks in host cells, which in normal conditions would activate p53, but infection with this bacterium, by an unknown mechanism, reduces expression of p53 mRNA. K. pneumoniae activates Toll-like receptor 4 (TLR4), which indirectly activates the NF-κB pathway, which through mediators causes the destabilization of p53 mRNA. The only known bacterium that apparently activates p53 is Salmonella Typhimurium, which through its AvrA protein promotes p53 acetylation, which is associated with its stabilization and activation
